Pathway figure: Analysis of TLK1 interactome and hypothetical pathway
Paper: Knockdown of Tousled-like kinase 1 inhibits survival of glioblastoma multiforme cells. Kamariah Ibrahim, et al. Int J Mol Med. 2020 Aug;46(2):685-699. PMC7307829, F5
Candidate Homo sapiens genes, from OCR of the figure and alias matching: FYN, PXN, AKT1, UBC, CDC42, RAC2, CDK2, AURKA, TLK1, CCNB1, PLK1, CDK1, CCND1

Caption: Analysis of TLK1 interactome and hypothetical pathway. (A) TLK1 network identified from network analysis identifies 1 subnetwork consists of 626 nodes and 1,831 edges. Nodes were then filtered based on enriched KEGG pathways P<0.01. (B) Hypothetical model of the TLK1 RAC2 CDC42 PAK2 regulation pathways in GBM. CDC42 is localized within the nucleus together with TLK1. CDC42, being a small Ras GTP binding protein, may bind to TLK1 and be a substrate for TLK1. Activated CDC42 in the nucleus binds or interacts with activated TLK1 protein kinase to emit signals to the other CDC42 binding protein that is localized in the cytoplasm, to induce binding with activated RAC2. In other cases, activated CDC42 may bind to activate TLK1 and later be released into the cytoplasm to emit signal while binding with RAC2. In a homeostatic environment, CDC42 and RAC2 will bind to p21 protein, which becomes activated PAK2 and emits signals for other downstream molecules. PAK2 signals AKT1 for the regulation of survival pathways. PAK2 also regulates cell cycle activity with PLK1 and cyclin D1 for initiation of transcriptional machinery. TLK1, tousled like kinase 1; CDC42, cell division cycle 42; RAC2, Rac family small GTPase 2; PAK2, p21 (RAC1) activated kinase 2; AKT1, AKT serine/threonine kinase 1.
